Enoxaparin
Homo sapiens, Comparative Toxicogenomics Database, MeSH D017984

Enoxaparin results in decreased expression of protein:
- CRP (PMID 16026400)

Enoxaparin results in decreased activity of protein:
- F10 (PMID 8180327)
